VAC14
Organism: Homo sapiens
Identifier: Q08AM6
Protein name: Protein VAC14 homolog

Regulation collected from pathway and interaction resources:
- AR (Androgen receptor) regulates transcription of VAC14 [HTRIdb; PMID 20610535]
- Small molecules without a cited paper, each acts on VAC14: 148124 [CancerDrugsDB]
- Binding partners, no direction known: ACSS1 [HuRI, IntAct; PMID 25416956, 32296183]; ASB13 [HuRI, IntAct; PMID 25416956, 29892012]; BHLHE40 [HuRI, IntAct; PMID 25416956, 32296183]; C11orf54 [HuRI, IntAct; PMID 25416956, 29892012]; C4orf33 [HuRI, IntAct; PMID 25416956, 29892012, 31515488, 32296183]; CASP1 [HuRI, IntAct; PMID 25416956, 29892012]; CD209 [HuRI, IntAct; PMID 25416956, 29892012]; CDRT4 [HuRI, IntAct; PMID 25416956, 29892012, 32296183]; COL8A1 [HuRI, IntAct; PMID 25416956, 29892012, 32296183]; DNAAF19 [HuRI, IntAct; PMID 25416956, 29892012, 31515488, 32296183]; GINS3 [HINT, HuRI, IntAct; PMID 26871637, 32296183]; KRTAP19-5 [HuRI, IntAct; PMID 25416956, 32296183]; KRTAP19-7 [HuRI, IntAct; PMID 25416956, 32296183]; MPPED2 [HuRI, IntAct; PMID 25416956, 32296183]; NBEAL2 [IntAct, SIGNOR; PMID 29187380]; NGB [HuRI, IntAct; PMID 25416956, 32296183]; NOS1 [DOMINO, HPRD, IntAct, Lit-BM-17, SPIKE; PMID 17161399]; PIKFYVE [HINT, IntAct; PMID 19037259, 33961781, 25416956, 29892012]; PRR13 [HuRI, IntAct; PMID 25416956, 32296183]; RHOXF2 [HuRI, IntAct; PMID 25416956, 32296183]; SIGLEC5 [HuRI, IntAct; PMID 25416956, 32296183]; SMUG1 [HuRI, IntAct; PMID 25416956, 29892012]; SPRYD7 [HuRI, IntAct; PMID 25416956, 29892012]; TP53BP1 [HuRI, IntAct; PMID 25416956, 32296183]; VAC14 [HINT, HuRI, IntAct; PMID 19037259, 32296183]

Intercellular roles and location: intracellular, transmembrane